EC 1.11.1.13: manganese peroxidase (BRENDA) (part 1 of 10)
Reaction: 2 Mn(II) + 2 H+ + H2O2 = 2 Mn(III) + 2 H2O
Class: Oxidoreductases > Acting on a peroxide as acceptor > Peroxidases
Synonyms: hybrid Mn-peroxidase, L-MnP, LeMnP2, manganese peroxidase, manganese-dependent peroxidase, Mn-dependent (NADH-oxidizing) peroxidase, Mn2+: hydrogen peroxide oxidoreductase, Mn2+:hydrogen peroxide oxidoreductase, MnP, MnP 1, MnP II, MnP-GY, MnP-PGY, mnp1, MnP2, MnP3, MnP6, MP, multifunctional manganese peroxidase, Nf b19 MNP2, peroxidase, manganese, peroxidase-M2
MetaCyc pathways: manganese oxidation I; manganese oxidation II

Protein in Phanerodontia chrysosporium: white rot basidomycete [Paszczynski 1986, Aitken 1989, Glenn 1986, Wariishi 1988, Wariishi 1989a, Harris 1991, Popp 1991, Aitken 1990, Wariishi 1989b, Paszczynski 1988, Matsubara 1996]; isoenzymes H3, H4, H5 and H9 in acetate-cultures [Dass 1990]; overproducing strain PSBL-1; isoenzymes H3, H4 and H5 [Banci 1992]; MnP exists as several closely related isoenzymes; white rot basidomycete [Wariishi 1992, Tuor 1992]; white rot basidomycete; isozyme profile depends on type of nutrient limitation and growth phase: no H5 in C-limited cultures, manganese increases H3-production; overproducing strain PSBL-1; isoenzymes H3, H4 and H5 [Pease 1992]; MnP exists at 6 different isoenzymes [Datta 1991]; studied in [Gold 1988, Hofrichter 2002, Reading 2000, Gu 2003, Christian 2003, Urek 2004, Jiang 2008a, Jiang 2008b, Kwon 2008, Hu 2009, Vassilev 2009, Ninomiya 2014, Wen 2010, Ding 2021]; white rot basidomycete; MnP1; auxotrophic strain OGC107-1 [Gelpke 2000]; MNP1 (Q02567) (MNP1 (Q02567): MnP2; MNP1 (Q02567): strain ATCC 64314) [Miyazaki 2001]; strain ATCC 24725 [Sarkar 1997]; 3 isoenzymes: PCH4, PCH5, PCH6 [Palma 2000]; MnP1; auxotrophic strain OGC107-1 [Kishi 1997]; white rot basidomycete; MnP1 [Youngs 2000]; MNP1 (Q02567) [Sundaramoorthy 2005, Zhang 2009, Ruiz-Duenas 2009, Chowdhary 2019]; MZKI B-223 [Podgornik 2004]; BKM-F-1767 [Hwang 2008]
Reaction and mechanism in Phanerodontia chrysosporium: 2 Mn(II) + 2 H+ + H2O2 = 2 Mn(III) + 2 H2O (mechanism) [Paszczynski 1986, Aitken 1989, Glenn 1986, Wariishi 1988, Tuor 1992, Harris 1991, Aitken 1990, Hofrichter 2002]; 2 Mn(II) + 2 H+ + H2O2 = 2 Mn(III) + 2 H2O (shows properties of a peroxidase and an oxidase) [Paszczynski 1986]; 2 Mn(II) + 2 H+ + H2O2 = 2 Mn(III) + 2 H2O (kinetic mechanism) [Wariishi 1989a]; 2 Mn(II) + 2 H+ + H2O2 = 2 Mn(III) + 2 H2O (ping-pong mechanism) [Wariishi 1992, Aitken 1990]; 2 Mn(II) + 2 H+ + H2O2 = 2 Mn(III) + 2 H2O (the proton-coupled electron transfer (PCET) process dominates the catalytic circle of MnP and the transformation of Mn3+, density functional theory (DFT) calculations, overview. During the reaction of H2O2 in the active MnP system, a typical signal of DMPO-Mn3+ is observed, indicating that MnP catalyzes Mn2+ to Mn3+) [Ding 2021]
Natural substrates and products in Phanerodontia chrysosporium: Mn2+ + H+ + H2O2 -> Mn3+ + H2O (involved in lignin-degradation; product: the product Mn3+ is involved in the oxidative degradation of lignin in white-rot basidiomycetes, induced by veratryl alcohol) [Paszczynski 1986]; Mn2+ + H+ + H2O2 -> Mn3+ + H2O (involved in lignin-degradation) [Aitken 1989, Aitken 1990, Datta 1991, Gold 1988, Paszczynski 1988, Sarkar 1997, Palma 2000, Hofrichter 2002]; Mn2+ + H+ + H2O2 -> Mn3+ + H2O (involved in lignin-degradation, the mechanism enables the fungus to oxidize structures within woods which are inaccessible to enzymes) [Glenn 1986]; Mn2+ + H+ + H2O2 -> Mn3+ + H2O (important component of lignin degradation system) [Wariishi 1988, Wariishi 1989a, Dass 1990, Gelpke 2000, Matsubara 1996, Hofrichter 2002, Youngs 2000]; Mn2+ + H+ + H2O2 -> Mn3+ + H2O (initial depolymerization of the lignin polymer) [Banci 1992]; Mn2+ + H+ + H2O2 -> Mn3+ + H2O (important component of lignin degradation system; product: Mn3+ is stabilized by chelating agents, malonate is the most effective physiological chelator excreted by the fungus) [Wariishi 1992]; Mn2+ + H+ + H2O2 -> Mn3+ + H2O (important component of lignin degradation system; product: freely diffusible, enzyme-generated Mn(III)-organic-acid complex is an catalyst for the oxidative depolymerization of lignin in wood) [Tuor 1992]; Mn2+ + H+ + H2O2 -> Mn3+ + H2O (MnP isoenzymes serve different functions in lignin biodegradation, each may have a preferred substrate; product: the product Mn3+ is involved in the oxidative degradation of lignin in white-rot basidiomycetes, induced by Mn2+) [Pease 1992]; Mn2+ + H+ + H2O2 -> Mn3+ + H2O (acts together with lignin peroxidase in lignin-degradation of white rot fungi) [Harris 1991, Gold 1988]; Mn2+ + H+ + H2O2 -> Mn3+ + H2O (involved in lignin-degradation; product: Mn3+ functions not as a primary oxidant of nonphenolic units in lignin, i.e. it plays another role in lignin-degradation than lignin peroxidase) [Popp 1991]; Mn2+ + H+ + H2O2 -> Mn3+ + H2O (acts together with lignin peroxidase in lignin-degradation of white rot fungi; product: Mn3+ functions not as a primary oxidant of nonphenolic units in lignin, i.e. it plays another role in lignin-degradation than lignin peroxidase) [Popp 1991]; Mn2+ + H+ + H2O2 -> Mn3+ + H2O (important component of lignin degradation system; product: Mn3+ is produced under lignolytic conditions) [Wariishi 1989b]; Mn2+ + H+ + H2O2 -> Mn3+ + H2O (in absence of H2O2 it may play a role in fungal peroxide production under ligninolytic conditions) [Gold 1988]
Natural substrates and products in Phanerodontia chrysosporium: Mn2+ + H+ + H2O2 -> Mn3+ + H2O (Mn2+ is a component of woody plant tissues) [Youngs 2000]; Mn2+ + H+ + H2O2 -> Mn3+ + H2O [Zhang 2009]; 2 Mn(II) + 2 H+ + H2O2 -> 2 Mn(III) + 2 H2O [Ding 2021, Chowdhary 2019]
Substrates and products in Phanerodontia chrysosporium: Mn2+ + H+ + H2O2 -> Mn3+ + H2O (completion of MnP catalytic cycle requires Mn2+; product: Mn3+ complex oxidizes a variety of organic substrates) [Paszczynski 1986]; Mn2+ + H+ + H2O2 -> Mn3+ + H2O (completion of MnP catalytic cycle requires Mn2+; product: Mn3+ oxidizes phenolic lignin model compounds) [Paszczynski 1986, Tuor 1992]; Mn2+ + H+ + H2O2 -> Mn3+ + H2O (completion of MnP catalytic cycle requires Mn2+; product: Mn3+ oxidizes vanillylacetone) [Paszczynski 1986]; Mn2+ + H+ + H2O2 -> Mn3+ + H2O (completion of MnP catalytic cycle requires Mn2+; product: Mn3+ oxidizes syringyl alcohol, syringyl aldehyde, syringic acid, syringaldazine, coniferyl alcohol, sinapic acid) [Paszczynski 1986]; Mn2+ + H+ + H2O2 -> Mn3+ + H2O (completion of MnP catalytic cycle requires Mn2+; product: Mn3+ oxidizes 2,6-dimethoxyphenol) [Paszczynski 1986]; Mn2+ + H+ + H2O2 -> Mn3+ + H2O (completion of MnP catalytic cycle requires Mn2+; product: Mn3+ oxidizes o-dianisidine) [Paszczynski 1986]; Mn2+ + H+ + H2O2 -> Mn3+ + H2O (completion of MnP catalytic cycle requires Mn2+; product: the diffusible product is Mn3+) [Paszczynski 1986]; Mn2+ + H+ + H2O2 -> Mn3+ + H2O (completion of MnP catalytic cycle requires Mn2+; product: Mn3+ oxidizes a variety of phenols) [Paszczynski 1986]; Mn2+ + H+ + H2O2 -> Mn3+ + H2O (completion of MnP catalytic cycle requires Mn2+; product: Mn3+ oxidizes guaiacol) [Paszczynski 1986, Harris 1991]; Mn2+ + H+ + H2O2 -> Mn3+ + H2O (oxidizes Mn2+ in presence of H2O2 to a higher oxidation state, enzyme activity is dependent on Mn2+ acting as electron carriers; product: Mn3+ complex oxidizes a variety of organic substrates) [Paszczynski 1986]; Mn2+ + H+ + H2O2 -> Mn3+ + H2O (oxidizes Mn2+ in presence of H2O2 to a higher oxidation state, enzyme activity is dependent on Mn2+ acting as electron carriers; product: Mn3+ oxidizes phenolic lignin model compounds) [Paszczynski 1986]; Mn2+ + H+ + H2O2 -> Mn3+ + H2O (oxidizes Mn2+ in presence of H2O2 to a higher oxidation state, enzyme activity is dependent on Mn2+ acting as electron carriers; product: Mn3+ oxidizes vanillylacetone) [Paszczynski 1986]; Mn2+ + H+ + H2O2 -> Mn3+ + H2O (oxidizes Mn2+ in presence of H2O2 to a higher oxidation state, enzyme activity is dependent on Mn2+ acting as electron carriers; product: Mn3+ oxidizes syringyl alcohol, syringyl aldehyde, syringic acid, syringaldazine, coniferyl alcohol, sinapic acid) [Paszczynski 1986]; Mn2+ + H+ + H2O2 -> Mn3+ + H2O (oxidizes Mn2+ in presence of H2O2 to a higher oxidation state, enzyme activity is dependent on Mn2+ acting as electron carriers; product: Mn3+ oxidizes 2,6-dimethoxyphenol) [Paszczynski 1986]
Substrates and products in Phanerodontia chrysosporium: Mn2+ + H+ + H2O2 -> Mn3+ + H2O (oxidizes Mn2+ in presence of H2O2 to a higher oxidation state, enzyme activity is dependent on Mn2+ acting as electron carriers; product: Mn3+ oxidizes o-dianisidine) [Paszczynski 1986]; Mn2+ + H+ + H2O2 -> Mn3+ + H2O (oxidizes Mn2+ in presence of H2O2 to a higher oxidation state, enzyme activity is dependent on Mn2+ acting as electron carriers; product: the diffusible product is Mn3+) [Paszczynski 1986]; Mn2+ + H+ + H2O2 -> Mn3+ + H2O (oxidizes Mn2+ in presence of H2O2 to a higher oxidation state, enzyme activity is dependent on Mn2+ acting as electron carriers; product: Mn3+ oxidizes a variety of phenols) [Paszczynski 1986]; Mn2+ + H+ + H2O2 -> Mn3+ + H2O (oxidizes Mn2+ in presence of H2O2 to a higher oxidation state, enzyme activity is dependent on Mn2+ acting as electron carriers; product: Mn3+ oxidizes guaiacol) [Paszczynski 1986]; in absence of H2O2 the enzyme shows Mn-dependent oxidase activity against glutathione, dithiothreitol and dihydroxymaleic acid, forming H2O2 at the expense of oxygen [Paszczynski 1986, Paszczynski 1988]; in presence of H2O2 and Mn2+ the enzyme oxidizes a variety of phenolic compounds, especially vinyl and syringyl side-chain substituted substrates [Paszczynski 1986, Paszczynski 1988]; in absence of H2O2 the enzyme oxidizes Mn-dependently NADPH+ to NADP+ [Paszczynski 1986, Glenn 1986, Gold 1988, Paszczynski 1988]; Mn2+ + H+ + H2O2 -> Mn3+ + H2O (oxidizes Mn2+ to Mn3+ in the presence of organic acid chelators; product: Mn3+-chelate-complexes catalyze decarboxylation and demeth(ox)ylation of aromatic substrates) [Aitken 1989]; Mn2+ + H+ + H2O2 -> Mn3+ + H2O (oxidizes Mn2+ to Mn3+ in the presence of organic acid chelators; product: Mn3+ oxidizes guaiacol) [Aitken 1989]; catalytic cycle with oxidized intermediates MnP compound I and II [Aitken 1989, Wariishi 1992, Aitken 1990, Gelpke 2000, Kishi 1997, Youngs 2000]; Co2+ + H+ + H2O2 -> Co3+ + H2O (reduction of enzyme compound II, oxidation at 2% the rate of Mn2+ oxidation) [Glenn 1986]; Mn2+ + H+ + H2O2 -> Mn3+ + H2O (specifically oxidizes Mn2+; product: Mn3+ complexed to lactate or other alpha-hydroxy acids acts as an obligatory oxidation intermediate in the oxidation of various dyes and lignin model compounds, Mn3+-lactate complex oxidizes all dyes oxidized by the enzyme in presence of Mn2+: NADH, pinacyanol, phenol red and poly B-411) [Glenn 1986]; Mn2+ + H+ + H2O2 -> Mn3+ + H2O (specifically oxidizes Mn2+; product: the diffusible product is Mn3+) [Glenn 1986]
Substrates and products in Phanerodontia chrysosporium: Mn2+ + H+ + H2O2 -> Mn3+ + H2O (specifically oxidizes Mn2+; product: chelation of Mn3+ by organic acids stabilizes Mn3+ at a high redox potential) [Glenn 1986]; Mn2+ + H+ + H2O2 -> Mn3+ + H2O (in presence of H2O2 enzyme oxidizes Mn2+ significantly faster than all other substrates, main function of enzyme is oxidation of Mn2+ to Mn3+; product: Mn3+ complexed to lactate or other alpha-hydroxy acids acts as an obligatory oxidation intermediate in the oxidation of various dyes and lignin model compounds, Mn3+-lactate complex oxidizes all dyes oxidized by the enzyme in presence of Mn2+: NADH, pinacyanol, phenol red and poly B-411) [Glenn 1986]; Mn2+ + H+ + H2O2 -> Mn3+ + H2O (in presence of H2O2 enzyme oxidizes Mn2+ significantly faster than all other substrates, main function of enzyme is oxidation of Mn2+ to Mn3+; product: the diffusible product is Mn3+) [Glenn 1986]; Mn2+ + H+ + H2O2 -> Mn3+ + H2O (in presence of H2O2 enzyme oxidizes Mn2+ significantly faster than all other substrates, main function of enzyme is oxidation of Mn2+ to Mn3+; product: chelation of Mn3+ by organic acids stabilizes Mn3+ at a high redox potential) [Glenn 1986]; enzyme oxidizes a variety of organic compounds in presence, but not in absence of Mn2+ [Glenn 1986, Gold 1988, Palma 2000]; in absence of Mn2+ the enzyme oxidizes pinacyanol as most easily oxidized dye at 1.7% of the rate of the Mn2+ oxidation [Glenn 1986]; enzyme oxidizes 2,2-azino-di-3-ethylbenzothiazoline-6-sulfonate [Glenn 1986, Harris 1991, Aitken 1990, Gold 1988, Miyazaki 2001]; in absence of H2O2 the enzyme oxidizes Mn-dependently NADH to NAD+, generating H2O2 for oxidizing other substrates [Glenn 1986, Gold 1988]; Mn2+-dependent oxidation of 2,2-azino-di-3-ethylbenzothiazoline-6-sulfonate [Glenn 1986]; enzyme oxidizes phenol red [Glenn 1986, Wariishi 1989a, Pease 1992]; enzyme oxidizes the polymeric dyes poly R-481 and poly B-411 [Glenn 1986]; in presence of Mn2+ enzyme oxidizes various organic compounds [Glenn 1986, Wariishi 1989a, Pease 1992, Gold 1988]; no oxidation of Ni2+ [Glenn 1986, Wariishi 1988]; Mn2+ + H+ + H2O2 -> Mn3+ + H2O (absolute requirement of Mn2+ for enzymic activity, enzyme requires H2O2 as cosubstrate; product: Mn3+ oxidizes syringic acid, 4-hydroxy-3-methoxycinnamic acid, isoeugenol, ascorbate) [Wariishi 1988]; Mn2+ + H+ + H2O2 -> Mn3+ + H2O (absolute requirement of Mn2+ for enzymic activity, enzyme requires H2O2 as cosubstrate; product: Mn3+ oxidizes vanillyl alcohol) [Wariishi 1988, Tuor 1992]
Substrates and products in Phanerodontia chrysosporium: Mn2+ + H+ + H2O2 -> Mn3+ + H2O (absolute requirement of Mn2+ for enzymic activity, enzyme requires H2O2 as cosubstrate; product: Mn3+ oxidizes o-dianisidine) [Wariishi 1988]; Mn2+ + H+ + H2O2 -> Mn3+ + H2O (absolute requirement of Mn2+ for enzymic activity, enzyme requires H2O2 as cosubstrate; product: Mn3+ acts as obligatory redox coupler, oxidizing various phenols, dyes and amines) [Wariishi 1988]; Mn2+ + H+ + H2O2 -> Mn3+ + H2O (absolute requirement of Mn2+ for enzymic activity, enzyme requires H2O2 as cosubstrate; product: Mn3+ oxidizes p-cresol) [Wariishi 1988]; Mn2+ + H+ + H2O2 -> Mn3+ + H2O (absolute requirement of Mn2+ for enzymic activity, enzyme requires H2O2 as cosubstrate; product: Mn3+ oxidizes guaiacol) [Wariishi 1988]; no oxidation of Co2+ [Wariishi 1988]; catalytic cycle of enzyme, oxidation states: native enzyme via compound I via compound II to native enzyme, Mn2+ and phenols reduce MnP compound I to compound II, but only Mn2+ is a substrate for MnP compound II, Mn(II)/Mn(III) redox couple enables enzyme to rapidly oxidize terminal phenolic substrates [Wariishi 1988, Wariishi 1989a]; enzyme oxidizes ferrocyanide [Wariishi 1988, Harris 1991, Gelpke 2000, Kishi 1997]; large substrates have no ready access to the catalytic center [Wariishi 1988, Wariishi 1992]; Mn2+ + H+ + H2O2 -> Mn3+ + H2O (Mn2+ is an obligatory substrate for MnP compound II, whereas compound I formation occurs with Mn2+, p-cresol and organic peroxides, e.g. peracetic acid, m-chloroperoxybenzoic acid and p-nitroperoxybenzoic acid; product: alpha-hydroxy acids, e.g. lactate, facilitate the dissociation of Mn3+ from enzyme) [Wariishi 1989a]; Mn2+ + H+ + H2O2 -> Mn3+ + H2O (Mn2+ is an obligatory substrate for MnP compound II, whereas compound I formation occurs with Mn2+, p-cresol and organic peroxides, e.g. peracetic acid, m-chloroperoxybenzoic acid and p-nitroperoxybenzoic acid; product: Mn3+ oxidizes phenolic lignin model compounds) [Wariishi 1989a]; Mn2+ + H+ + H2O2 -> Mn3+ + H2O (Mn2+ is an obligatory substrate for MnP compound II, whereas compound I formation occurs with Mn2+, p-cresol and organic peroxides, e.g. peracetic acid, m-chloroperoxybenzoic acid and p-nitroperoxybenzoic acid; product: Mn3+ acts as obligatory redox coupler, oxidizing various phenols, dyes and amines) [Wariishi 1989a]; Mn2+ + H+ + H2O2 -> Mn3+ + H2O (Mn2+ is an obligatory substrate for MnP compound II, whereas compound I formation occurs with Mn2+, p-cresol and organic peroxides, e.g. peracetic acid, m-chloroperoxybenzoic acid and p-nitroperoxybenzoic acid; product: Mn3+ oxidizes p-cresol) [Wariishi 1989a]
Substrates and products in Phanerodontia chrysosporium: Mn2+ + H+ + H2O2 -> Mn3+ + H2O (Mn2+ is an obligatory substrate for MnP compound II, whereas compound I formation occurs with Mn2+, p-cresol and organic peroxides, e.g. peracetic acid, m-chloroperoxybenzoic acid and p-nitroperoxybenzoic acid; product: Mn3+ oxidizes amines) [Wariishi 1989a]; Mn2+ + H+ + H2O2 -> Mn3+ + H2O (Mn2+ is an obligatory substrate for MnP compound II, whereas compound I formation occurs with Mn2+, p-cresol and organic peroxides, e.g. peracetic acid, m-chloroperoxybenzoic acid and p-nitroperoxybenzoic acid; product: Mn3+ oxidizes a variety of phenols) [Wariishi 1989a]; Mn2+ + H+ + H2O2 -> Mn3+ + H2O (Mn2+ is an obligatory substrate for MnP compound II, whereas compound I formation occurs with Mn2+, p-cresol and organic peroxides, e.g. peracetic acid, m-chloroperoxybenzoic acid and p-nitroperoxybenzoic acid; product: chelation of Mn3+ by organic acids stabilizes Mn3+ at a high redox potential) [Wariishi 1989a]; primary reaction product of peroxidation with H2O2 is enzyme compound I, formation of compound II from I follows second-order kinetic [Wariishi 1989a]; Mn2+ + H+ + H2O2 -> Mn3+ + H2O [Dass 1990, Miyazaki 2001, Sarkar 1997, Reading 2000, Jiang 2008a, Vassilev 2009]; Mn2+ + H+ + H2O2 -> Mn3+ + H2O (oxidation of Mn2+ to Mn3+ at a redox potential of 1.5 V) [Banci 1992]; structural properties [Banci 1992, Gelpke 2000, Miyazaki 2001, Matsubara 1996, Reading 2000]; Mn2+ + H+ + H2O2 => Mn3+ + H2O (each catalytic cycle step is irreversible; product: alpha-hydroxy acids, e.g. lactate, facilitate the dissociation of Mn3+ from enzyme) [Wariishi 1992]; Mn2+ + H+ + H2O2 => Mn3+ + H2O (each catalytic cycle step is irreversible; product: Mn3+ oxidizes phenolic lignin model compounds) [Wariishi 1992]; Mn2+ + H+ + H2O2 => Mn3+ + H2O (each catalytic cycle step is irreversible; product: Mn3+ oxidizes vanillyl alcohol) [Wariishi 1992]; Mn2+ + H+ + H2O2 => Mn3+ + H2O (each catalytic cycle step is irreversible; product: Mn3+ oxidizes lignin) [Wariishi 1992]; Mn2+ + H+ + H2O2 => Mn3+ + H2O (each catalytic cycle step is irreversible; product: Mn3+-organic acid complexes oxidize terminal phenolic substrates in a second-order reaction) [Wariishi 1992]; Mn2+ + H+ + H2O2 => Mn3+ + H2O (each catalytic cycle step is irreversible; product: Mn3+ oxidizes thiols) [Wariishi 1992]; Mn2+ + H+ + H2O2 => Mn3+ + H2O (each catalytic cycle step is irreversible; product: Mn3+ acts as obligatory redox coupler, oxidizing various phenols, dyes and amines) [Wariishi 1992]
Substrates and products in Phanerodontia chrysosporium: Mn2+ + H+ + H2O2 => Mn3+ + H2O (each catalytic cycle step is irreversible; product: the diffusible product is Mn3+) [Wariishi 1992]; Mn2+ + H+ + H2O2 => Mn3+ + H2O (each catalytic cycle step is irreversible; product: Mn3+ oxidizes amines) [Wariishi 1992]; Mn2+ + H+ + H2O2 => Mn3+ + H2O (each catalytic cycle step is irreversible; product: chelation of Mn3+ by organic acids stabilizes Mn3+ at a high redox potential) [Wariishi 1992]; Mn2+ + H+ + H2O2 => Mn3+ + H2O (free divalent Mn is the substrate, not Mn2+-complexes; product: alpha-hydroxy acids, e.g. lactate, facilitate the dissociation of Mn3+ from enzyme) [Wariishi 1992]; Mn2+ + H+ + H2O2 => Mn3+ + H2O (free divalent Mn is the substrate, not Mn2+-complexes; product: Mn3+ oxidizes phenolic lignin model compounds) [Wariishi 1992]; Mn2+ + H+ + H2O2 => Mn3+ + H2O (free divalent Mn is the substrate, not Mn2+-complexes; product: Mn3+ oxidizes vanillyl alcohol) [Wariishi 1992]; Mn2+ + H+ + H2O2 => Mn3+ + H2O (free divalent Mn is the substrate, not Mn2+-complexes; product: Mn3+ oxidizes lignin) [Wariishi 1992]; Mn2+ + H+ + H2O2 => Mn3+ + H2O (free divalent Mn is the substrate, not Mn2+-complexes; product: Mn3+-organic acid complexes oxidize terminal phenolic substrates in a second-order reaction) [Wariishi 1992]; Mn2+ + H+ + H2O2 => Mn3+ + H2O (free divalent Mn is the substrate, not Mn2+-complexes; product: Mn3+ oxidizes thiols) [Wariishi 1992]; Mn2+ + H+ + H2O2 => Mn3+ + H2O (free divalent Mn is the substrate, not Mn2+-complexes; product: Mn3+ acts as obligatory redox coupler, oxidizing various phenols, dyes and amines) [Wariishi 1992]; Mn2+ + H+ + H2O2 => Mn3+ + H2O (free divalent Mn is the substrate, not Mn2+-complexes; product: the diffusible product is Mn3+) [Wariishi 1992]; Mn2+ + H+ + H2O2 => Mn3+ + H2O (free divalent Mn is the substrate, not Mn2+-complexes; product: Mn3+ oxidizes amines) [Wariishi 1992]; Mn2+ + H+ + H2O2 => Mn3+ + H2O (free divalent Mn is the substrate, not Mn2+-complexes; product: chelation of Mn3+ by organic acids stabilizes Mn3+ at a high redox potential) [Wariishi 1992]; enzyme oxidizes 2,6-dimethoxyphenol [Wariishi 1992]; Mn2+ + H+ + H2O2 -> Mn3+ + H2O (completion of MnP catalytic cycle requires Mn2+; product: freely diffusible, enzyme-generated Mn(III)-organic-acid complex oxidizes phenolic substrates) [Tuor 1992]; Mn2+ + H+ + H2O2 -> Mn3+ + H2O (completion of MnP catalytic cycle requires Mn2+; product: Mn3+ oxidizes vanillyl alcohol) [Tuor 1992]
Substrates and products in Phanerodontia chrysosporium: Mn2+ + H+ + H2O2 -> Mn3+ + H2O (completion of MnP catalytic cycle requires Mn2+; product: chelation of Mn3+ by organic acids stabilizes Mn3+ at a high redox potential) [Tuor 1992]; Mn2+ + H+ + H2O2 -> Mn3+ + H2O (absolute requirement of Mn2+ for enzymic activity, enzyme requires H2O2 as cosubstrate; product: freely diffusible, enzyme-generated Mn(III)-organic-acid complex oxidizes phenolic substrates) [Tuor 1992]; Mn2+ + H+ + H2O2 -> Mn3+ + H2O (absolute requirement of Mn2+ for enzymic activity, enzyme requires H2O2 as cosubstrate; product: Mn3+ oxidizes phenolic lignin model compounds) [Tuor 1992]; Mn2+ + H+ + H2O2 -> Mn3+ + H2O (absolute requirement of Mn2+ for enzymic activity, enzyme requires H2O2 as cosubstrate; product: chelation of Mn3+ by organic acids stabilizes Mn3+ at a high redox potential) [Tuor 1992]; presence of proximal and distal histidines at the active center [Tuor 1992]; Mn2+ + H+ + H2O2 -> Mn3+ + H2O (little or no enzyme activity in absence of Mn2+; product: Mn3+ oxidizes vanillylacetone) [Pease 1992]; Mn2+ + H+ + H2O2 -> Mn3+ + H2O (little or no enzyme activity in absence of Mn2+; product: Mn3+ oxidizes phenol red) [Pease 1992]; Mn2+ + H+ + H2O2 -> Mn3+ + H2O (little or no enzyme activity in absence of Mn2+; product: Mn3+ oxidizes a variety of phenols) [Pease 1992]; Mn2+ + H+ + H2O2 -> Mn3+ + H2O (little or no enzyme activity in absence of Mn2+; product: Mn3+ oxidizes guaiacol) [Pease 1992]; phenol red + H2O2 -> ? [Pease 1992, Christian 2003]; vanillylacetone + H2O2 -> ? [Pease 1992]; Mn2+ + H+ + H2O2 -> Mn3+ + H2O (Mn2+ binds to a common site close to the delta-meso-carbon without blocking the approach of small molecules to the heme edge; product: Mn3+ oxidizes guaiacol) [Harris 1991]; catalytic cycle: MnP is oxidized by H2O2 to compound I, Mn2+, ferrocyanide or phenols reduce compound I to compound II, which is reduced to the ferric state by Mn2+ or ferrocyanide, but not by phenols, Mn2+ completes the cycle, substrates are oxidized via delta-meso heme edge of the enzyme, model of the active site [Harris 1991]; Mn2+ + H+ + H2O2 -> Mn3+ + H2O (product: Mn3+ oxidizes vanillylacetone) [Popp 1991, Datta 1991, Paszczynski 1988]; Mn2+ + H+ + H2O2 -> Mn3+ + H2O (product: Mn3+ oxidizes a variety of phenols) [Popp 1991]; Mn2+ + H+ + H2O2 -> Mn3+ + H2O (product: Mn3+ oxidizes methoxy benzenes: 1,2,4-tri-, 1,2,3,5-tetra-, 1,2,4,5-tetra-, pentamethoxybenzene, veratryl alcohol is oxidized by thiyl radicals derived from Mn3+ oxidation of glutathione, not directly by Mn3+) [Popp 1991]
Substrates and products in Phanerodontia chrysosporium: Mn(III)-tartrate + H2O <=> Mn(II)-tartrate + H+ + H2O [Aitken 1990]; Mn2+ + H+ + H2O2 -> Mn3+ + H2O (role of manganese in organic compound oxidations by MnP is to serve as a one-electron transfer mediator; product: Mn3+ complex oxidizes a variety of organic substrates) [Aitken 1990]; Mn2+ + H+ + H2O2 -> Mn3+ + H2O (role of manganese in organic compound oxidations by MnP is to serve as a one-electron transfer mediator; product: Mn3+ oxidizes phenolic lignin model compounds) [Aitken 1990]; Mn2+ + H+ + H2O2 -> Mn3+ + H2O (role of manganese in organic compound oxidations by MnP is to serve as a one-electron transfer mediator; product: Mn3+-chelate-complexes catalyze decarboxylation and demeth(ox)ylation of aromatic substrates) [Aitken 1990]; Mn2+ + H+ + H2O2 -> Mn3+ + H2O (role of manganese in organic compound oxidations by MnP is to serve as a one-electron transfer mediator; product: Mn3+ oxidizes guaiacol) [Aitken 1990]; Mn2+ + H+ + H2O2 -> Mn3+ + H2O (product: Mn3+ oxidizes phenolic lignin model compounds) [Datta 1991, Wariishi 1989b]; Mn2+ + H+ + H2O2 -> Mn3+ + H2O (product: in presence of Mn2+, H2O2 and glutathione MnP oxidizes by Mn3+ nonphenolic beta-aryl ether lignin model compounds, veratryl alcohol, anisyl alcohol, benzyl alcohol and thiols to thiyl radicals which abstracts a hydrogen from the substrate forming a benzylic radical, mechanism, glutathione can be replaced by dithiothreitol, dithioerythritol or cysteine) [Wariishi 1989b]; Mn2+ + H+ + H2O2 -> Mn3+ + H2O (product: Mn3+ acts as obligatory redox coupler, oxidizing various phenols, dyes and amines) [Wariishi 1989b]; Mn2+ + H+ + H2O2 -> Mn3+ + H2O (specifically oxidizes Mn2+; product: product Mn3+ is a nonspecific oxidant which in turn oxidizes a variety of organic compounds) [Gold 1988]; Mn2+ + H+ + H2O2 -> Mn3+ + H2O (specifically oxidizes Mn2+; product: Mn3+ oxidizes phenolic lignin model compounds) [Gold 1988]; Mn2+ + H+ + H2O2 -> Mn3+ + H2O (specifically oxidizes Mn2+; product: Mn3+ oxidizes a variety of phenols) [Gold 1988]; no other metal can substitute Mn2+ [Gold 1988]; Mn2+ + H+ + H2O2 -> Mn3+ + H2O (product: Mn3+ oxidizes curcumin) [Paszczynski 1988]; Mn2+ + H+ + H2O2 -> Mn3+ + H2O (product: Mn3+ oxidizes o-dianisidine) [Paszczynski 1988]; Mn2+ + H+ + H2O2 -> Mn3+ + H2O (product: Mn3+ oxidizes amines) [Paszczynski 1988]; Mn2+ + H+ + H2O2 -> Mn3+ + H2O (product: Mn3+ oxidizes guaiacol) [Paszczynski 1988]; in absence of H2O2 the enzyme oxidizes Mn-dependently NADH to NAD+ [Paszczynski 1988]

References:
[Paszczynski 1986] Paszczynski, A.; Huynh, V.B.; Crawford, R.L. Comparison of ligninase-I and peroxidase-M2 from the white-rot fungus Phanerochaete chrysosporium (1986), Arch. Biochem. Biophys., 244, 750-765.
[Aitken 1989] Aitken, M.; Irvine, R.L. Stability testing of ligninase and Mn-peroxidase from Phanerochaete chrysosporium (1989), Biotechnol. Bioeng., 34, 1251-1260.
[Glenn 1986] Glenn, J.K.; Akileswaran, L.; Gold, M.H. Mn(II) oxidation is the principal function of the extracellular Mn-peroxidase from Phanerochaete chrysosporium (1986), Arch. Biochem. Biophys., 251, 688-696.
[Wariishi 1988] Wariishi, H.; Akileswaran, L.; Gold, M.H. Manganese peroxidase from the basidiomycete Phanerochaete chrysosporium: spectral characterization of the oxidized states and the catalytic cycle (1988), Biochemistry, 27, 5365-5370.
[Wariishi 1989a] Wariishi, H.; Dunford, H.B.; MacDonald, I.D.; Gold, M.H. Manganese peroxidase from the lignin-degrading basidiomycete Phanerochaete chrysosporium. Transient state kinetics and reaction mechanism (1989), J. Biol. Chem., 264, 3335-3340.
[Dass 1990] Dass, S.B.; Reddy, C.A. Characterization of extracellular peroxidases produced by acetate-buffered cultures of the lignin-degrading basidiomycete Phanerochaete chrysosporium (1990), FEMS Microbiol. Lett., 69, 221-224.
[Banci 1992] Banci, L.; Bertini, I.; Pease, E.A.; Tien, M.; Turano, P. 1H NMR investigation of manganese peroxidase from Phanerochaete chrysosporium. A comparison with other peroxidases (1992), Biochemistry, 31, 10009-10017.
[Wariishi 1992] Wariishi, H.; Valli, K.; Gold, M.H. Manganese(II) oxidation by manganese peroxidase from the basidiomycete Phanerochaete chrysosporium. Kinetic mechanism and role of chelators (1992), J. Biol. Chem., 267, 23688-23695.
[Tuor 1992] Tuor, U.; Wariishi, H.; Schoemaker, H.E.; Gold, M.H. Oxidation of phenolic arylglycerol beta-aryl ether lignin model compounds by manganese peroxidase from Phanerochaete chrysosporium: oxidative cleavage of an alpha-carbonyl model compound (1992), Biochemistry, 31, 4986-4995.
[Pease 1992] Pease, E.A.; Tien, M. Heterogeneity and regulation of manganese peroxidases from Phanerochaete chrysosporium (1992), J. Bacteriol., 174, 3532-3540.
[Harris 1991] Harris, R.Z.; Wariishi, H.; Gold, M.H.; Ortiz de Montellano, P.R. The catalytic site of manganese peroxidase. Regiospecific addition of sodium azide and alkylhydrazines to the heme group (1991), J. Biol. Chem., 266, 8751-8758.
[Popp 1991] Popp, J.L.; Kirk, T.K. Oxidation of methoxybenzenes by manganese peroxidase and by Mn3+ (1991), Arch. Biochem. Biophys., 288, 145-148.
[Aitken 1990] Aitken, M.; Irvine, R.L. Characterization of reactions catalyzed by manganese peroxidase from Phanerochaete chrysosporium (1990), Arch. Biochem. Biophys., 276, 405-414.
[Datta 1991] Datta, A.; Bettermann, A.; Kirk, T.K. Identification of a specific manganese peroxidase among ligninolytic enzymes secreted by Phanerochaete chrysosporium during wood decay (1991), Appl. Environ. Microbiol., 57, 1453-1460.
[Wariishi 1989b] Wariishi, H.; Valli, K.; Renganathan, V.; Gold, M.H. Thiol-mediated oxidation of nonphenolic lignin model compounds by manganese peroxidase of Phanerochaete chrysosporium (1989), J. Biol. Chem., 264, 14185-14191.
[Gold 1988] Gold, M.H.; Glenn, J.K. Manganese peroxidase from Phanerochaete chrysosporium (1988), Methods Enzymol., 161, 258-264.
[Paszczynski 1988] Paszczynski, A.; Crawford, R.L.; Huynh, V.B. Manganese peroxidase from Phanerochaete chrysosporium: Purification (1988), Methods Enzymol., 161, 264-270.
[Gelpke 2000] Gelpke, M.D.S.; Youngs, H.L.; Gold, M.H. Role of arginine 177 in the MnII binding site of manganese peroxidase. Studies with R177D, R177E, R177N, and R177Q mutants (2000), Eur. J. Biochem., 267, 7038-7045.
[Miyazaki 2001] Miyazaki, C.; Takahashi, H. Engineering of the H2O2-binding pocket region of a recombinant manganese peroxidase to be resistant to H2O2 (2001), FEBS Lett., 509, 111-114.
[Sarkar 1997] Sarkar, S.; Martinez, A.T.; Martinez, M.J. Biochemical and molecular characterization of a manganese peroxidase isoenzyme from Pleurotus ostreatus (1997), Biochim. Biophys. Acta, 1339, 23-30.
[Matsubara 1996] Matsubara, M.; Suzuki, J.; Deguchi, T.; Miura, M.; Kitaoka, Y. Characterization of manganese peroxidases from the hyperlignolytic fungus IZU-154 (1996), Appl. Environ. Microbiol., 62, 4066-4072.
[Palma 2000] Palma, C.; Martinez, A.T.; Lema, J.M.; Martinez, M.J. Different fungal manganese-oxidizing peroxidases: A comparison between Bjerkandera sp. and Phanerochaete chrysosporium (2000), J. Biotechnol., 77, 235-245.
[Hofrichter 2002] Hofrichter, M. Review: Lignin conversion by manganese peroxidase (MnP) (2002), Enzyme Microb. Technol., 30, 454-466.
[Kishi 1997] Kishi, K.; Hildebrand, D.P.; Kusters-van Someren, M.; Gettemy, J.; Mauk, A.G.; Gold, M.H. Site-directed mutations at phenylalanine-190 of manganese peroxidase: Effects on stability, function, and coordination (1997), Biochemistry, 36, 4268-4277.
[Reading 2000] Reading, N.S.; Aust, S.D. Engineering a disulfide bond in recombinant manganese peroxidase results in increased thermostability (2000), Biotechnol. Prog., 16, 326-333.
[Youngs 2000] Youngs, H.L.; Sundaramoorthy, M; Gold, M.H. Effects of cadmium on manganese peroxidase. Competitive inhibition of MnII oxidation and thermal stabilization of the enzyme (2000), Eur. J. Biochem., 267, 1761-1769.
[Sundaramoorthy 2005] Sundaramoorthy, M.; Youngs, H.L.; Gold, M.H.; Poulos, T.L. High-resolution crystal structure of manganese peroxidase: substrate and inhibitor complexes (2005), Biochemistry, 44, 6463-6470.
[Gu 2003] Gu, L.; Lajoie, C.; Kelly, C. Expression of a Phanerochaete chrysosporium manganese peroxidase gene in the yeast Pichia pastoris (2003), Biotechnol. Prog., 19, 1403-1409.
[Christian 2003] Christian, V.V.; Shrivastava, R.; Novotny, C.; Vyas, B.R. Decolorization of sulfonphthalein dyes by manganese peroxidase activity of the white-rot fungus Phanerochaete chrysosporium (2003), FEMS Microbiol. Rev., 48, 771-774.
[Podgornik 2004] Podgornik, H.; Podgornik, A. Separation of manganese peroxidase isoenzymes on strong anion-exchange monolithic column using pH-salt gradient (2004), J. Chromatogr. B, 799, 343-347.
[Urek 2004] Urek, R.O.; Pazarlioglu, N.K. Purification and partial characterization of manganese peroxidase from immobilized Phanerochaete chrysosporium (2004), Proc. Biochem., 39, 2061-2068.
[Jiang 2008a] Jiang, F.; Kongsaeree, P.; Schilke, K.; Lajoie, C.; Kelly, C. Effects of pH and temperature on recombinant manganese peroxidase production and stability (2008), Appl. Biochem. Biotechnol., 146, 15-27.
[Jiang 2008b] Jiang, F.; Kongsaeree, P.; Charron, R.; Lajoie, C.; Xu, H.; Scott, G.; Kelly, C. Production and separation of manganese peroxidase from heme amended yeast cultures (2008), Biotechnol. Bioeng., 99, 540-549.
[Kwon 2008] Kwon, H.; Chung, E.; Oh, J.; Lee, C.; Ahn, I. Optimized production of lignolytic manganese peroxidase in immobilized cultures of Phanerochaete chrysosporium (2008), Biotechnol. Bioprocess Eng., 13, 108-114.
[Hwang 2008] Hwang, S.; Lee, C.H.; Ahn, I.S.; Park, K. Manganese peroxidase-catalyzed oxidative degradation of vanillylacetone (2008), Chemosphere, 72, 572-577.
[Zhang 2009] Zhang, X.; Wang, Y.; Wang, L.; Chen, G.; Liu, W.; Gao, P. Site-directed mutagenesis of manganese peroxidase from Phanerochaete chrysosporium in an in vitro expression system (2009), J. Biotechnol., 139, 176-178.
[Ruiz-Duenas 2009] Ruiz-Duenas, F.J.; Morales, M.; Garcia, E.; Miki, Y.; Martinez, M.J.; Martinez, A.T. Substrate oxidation sites in versatile peroxidase and other basidiomycete peroxidases (2009), J. Exp. Bot., 60, 441-452.
[Hu 2009] Hu, M.; Zhang, W.; Wu, Y.; Gao, P.; Lu, X. Characteristics and function of a low-molecular-weight compound with reductive activity from Phanerochaete chrysosporium in lignin biodegradation (2009), Biores. Technol., 100, 2077-2081.
[Vassilev 2009] Vassilev, N.; Requena, A.; Nieto, L.; Nikolaeva, I.; Vassileva, M. Production of manganese peroxidase by Phanerochaete chrisosporium grown on medium containing agro-wastes/rock phosphate and biocontrol properties of the final product (2009), Ind. Crops Prod., 30, 28-32.
[Ninomiya 2014] Ninomiya, R.; Zhu, B.; Kojima, T.; Iwasaki, Y.; Nakano, H. Role of disulfide bond isomerase DsbC, calcium ions, and hemin in cell-free protein synthesis of active manganese peroxidase isolated from Phanerochaete chrysosporium (2014), J. Biosci. Bioeng., 117, 652-657 .
[Wen 2010] Wen, X.; Jia, Y.; Li, J. Enzymatic degradation of tetracycline and oxytetracycline by crude manganese peroxidase prepared from Phanerochaete chrysosporium (2010), J. Hazard. Mater., 177, 924-928 .
[Ding 2021] Ding, Y.; Cui, K.; Guo, Z.; Cui, M.; Chen, Y. Manganese peroxidase mediated oxidation of sulfamethoxazole integrating the computational analysis to reveal the reaction kinetics, mechanistic insights, and oxidation pathway (2021), J. Hazard. Mater., 415, 125719 .
[Chowdhary 2019] Chowdhary, P.; Shukla, G.; Raj, G.; Ferreira, L.; Bharagava, R. Microbial manganese peroxidase a ligninolytic enzyme and its ample opportunities in research (2019), SN Appl. Sci., 1, 45 .